# Rbm20 (RNA binding motif protein 20)

Organism: Rattus norvegicus
Source: PhosphoSitePlus regulatory sites

Modified sites with a known effect (2):
- S638 phosphorylation: YGPERPRsRSPMSRS | function: intracellular localization | process: RNA splicing, altered; transcription, altered | other binding: RNA (induced) | PMID 35394688; 36140694
- S640 phosphorylation: PERPRSRsPMSRSLS | process: RNA splicing, altered | PMID 36140694

UniProt: E9PT37
